MNXR169653: reaction in the MetaNetX namespace

Reaction: (11R)-hydroperoxy-(9Z,12Z,15Z)-octadecatrienoate = (9S)-hydroperoxy-(10E,12Z,15Z)-octadecatrienoate
Mass and charge balanced.
Compounds:
- (11R)-hydroperoxy-(9Z,12Z,15Z)-octadecatrienoate (MNXM162441; chebi:133989), C18H29O4, charge -1, SMILES CC/C=C\C/C=C\[C@@H](/C=C\CCCCCCCC(=O)[O-])OO
- (9S)-hydroperoxy-(10E,12Z,15Z)-octadecatrienoate (MNXM2302; chebi:60962), C18H29O4, charge -1, SMILES CC/C=C\C/C=C\C=C\[C@H](CCCCCCCC(=O)[O-])OO

The same reaction in each source database:
- Rhea 51284: (11R)-hydroperoxy-(9Z,12Z,15Z)-octadecatrienoate = (9S)-hydroperoxy-(10E,12Z,15Z)-octadecatrienoate
